Reaction: (R)-carnitine (MNXM1105737) + (9Z,12Z)-octadecadienoyl-CoA (MNXM735506) = O-linoelaidylcarnitine (MNXM1372513) + CoA (MNXM727276)
Mass and charge balanced.

The same reaction in each source database:
- BiGG: Coenzyme A + Linoelaidyl carnitine = L-Carnitine + Linoelaidyl coenzyme A
- BiGG: L-Carnitine + Linoelaidyl coenzyme A = Coenzyme A + Linoelaidyl carnitine

Names: Carnitine O-palmitoyltransferase; Carnitine transferase

Source identifiers: BiGG LNELDCCPT1, BiGG LNELDCCPT2
MetaNetX MNXR101101
